Raia2011 - IL13 L1236 (BioModels BIOMD0000000314)

Organism: Homo sapiens
Publication: PMID 21127196
Annotated as: KEGG hsa04630, Reactome REACT_22232, GO:0007259

This is the model of IL13 induced signalling in L1236 cells described in the article:
Dynamic Mathematical Modeling of IL13-Induced Signaling in Hodgkin and Primary Mediastinal B-Cell Lymphoma Allows Prediction of Therapeutic Targets.
Raia V, Schilling M, Böhm M, Hahn B, Kowarsch A, Raue A, Sticht C, Bohl S, Saile M, Möller P, Gretz N, Timmer J, Theis F, Lehmann WD, Lichter P and Klingmüller U. Cancer Res. 2011 Feb 1;71(3):693-704. PubmedID: 21127196 ; DOI: 10.1158/0008-5472.CAN-10-2987
Abstract:
Primary mediastinal B-cell lymphoma (PMBL) and classical Hodgkin lymphoma (cHL) share a frequent constitutive activation of JAK (Janus kinase)/STAT signaling pathway. Because of complex, nonlinear relations within the pathway, key dynamic properties remained to be identified to predict possible strategies for intervention. We report the development of dynamic pathway models based on quantitative data collected on signaling components of JAK/STAT pathway in two lymphoma-derived cell lines, MedB-1 and L1236, representative of PMBL and cHL, respectively. We show that the amounts of STAT5 and STAT6 are higher whereas those of SHP1 are lower in the two lymphoma cell lines than in normal B cells. Distinctively, L1236 cells harbor more JAK2 and less SHP1 molecules per cell than MedB-1 or control cells. In both lymphoma cell lines, we observe interleukin-13 (IL13)-induced activation of IL4 receptor α, JAK2, and STAT5, but not of STAT6. Genome-wide, 11 early and 16 sustained genes are upregulated by IL13 in both lymphoma cell lines. Specifically, the known STAT-inducible negative regulators CISH and SOCS3 are upregulated within 2 hours in MedB-1 but not in L1236 cells. On the basis of this detailed quantitative information, we established two mathematical models, MedB-1 and L1236 model, able to describe the respective experimental data. Most of the model parameters are identifiable and therefore the models are predictive. Sensitivity analysis of the model identifies six possible therapeutic targets able to reduce gene expression levels in L1236 cells and three in MedB-1. We experimentally confirm reduction in target gene expression in response to inhibition of STAT5 phosphorylation, thereby validating one of the predicted targets.
All concentrations in the model, apart from IL13, are in molecules/cell. IL13 is given in ng/ml. As the cell volume is not explicitely given in the article, it is just approximately derived from the MW of IL13 (15.8 kDa) and the conversion factor 3.776 molecules IL13/cell = 1 ng/ml to be around 100 fl.
SBML model exported from PottersWheel on 2010-08-10 12:14:57.
Inline follows the original matlab code:
% PottersWheel model definition file
function m = Raia2010_IL13_L1236()
m = pwGetEmptyModel();
%% Meta information
m.ID = 'Raia2010_IL13_L1236'; m.name = 'Raia2010_IL13_L1236'; m.description = ''; m.authors = {'Raia et al'}; m.dates = {'2010'}; m.type = 'PW-2-0-47';
%% X: Dynamic variables % m = pwAddX(m, ID, startValue, type, minValue, maxValue, unit, compartment, name, description, typeOfStartValue)
m = pwAddX(m, 'Rec' , 1.8, 'fix' , 1e-006, 10000, 'molecules/cell (x 1000)', 'cell', [] , [] , [] , [] , 'protein.generic'); m = pwAddX(m, 'Rec_i' , 118.598421286338, 'global', 0.001, 10000, 'molecules/cell (x 1000)', 'cell', [] , [] , [] , [] , 'protein.generic'); m = pwAddX(m, 'IL13_Rec' , 0, 'fix' , 1e-006, 10000, 'molecules/cell (x 1000)', 'cell', [] , [] , [] , [] , 'protein.generic'); m = pwAddX(m, 'p_IL13_Rec' , 0, 'fix' , 1e-006, 10000, 'molecules/cell (x 1000)', 'cell', [] , [] , [] , [] , 'protein.generic'); m = pwAddX(m, 'p_IL13_Rec_i', 0, 'fix' , 1e-006, 10000, 'molecules/cell (x 1000)', 'cell', [] , [] , [] , [] , 'protein.generic'); m = pwAddX(m, 'JAK2' , 24, 'fix' , 1e-006, 10000, 'molecules/cell (x 1000)', 'cell', [] , [] , [] , [] , 'protein.generic'); m = pwAddX(m, 'pJAK2' , 0, 'fix' , 1e-006, 10000, 'molecules/cell (x 1000)', 'cell', [] , [] , [] , [] , 'protein.generic'); m = pwAddX(m, 'SHP1' , 9.4, 'fix' , 1e-006, 10000, 'molecules/cell (x 1000)', 'cell', [] , [] , [] , [] , 'protein.generic'); m = pwAddX(m, 'STAT5' , 209, 'fix' , 1e-006, 10000, 'molecules/cell (x 1000)', 'cell', [] , [] , [] , [] , 'protein.generic'); m = pwAddX(m, 'pSTAT5' , 0, 'fix' , 1e-006, 10000, 'molecules/cell (x 1000)', 'cell', [] , [] , [] , [] , 'protein.generic'); m = pwAddX(m, 'CD274mRNA' , 0, 'fix' , 1e-006, 10000, 'molecules/cell (x 1000)', 'cell', [] , [] , [] , [] , 'protein.generic');
%% R: Reactions % m = pwAddR(m, reactants, products, modifiers, type, options, rateSignature, parameters, description, ID, name, fast, compartments, parameterTrunks, designerPropsR, stoichiometry, reversible)
m = pwAddR(m, {'Rec' }, {'IL13_Rec' }, {'IL13stimulation'}, 'C' , [] , 'k1 * m1 * r1 * 3.776', {'Kon_IL13Rec' }); m = pwAddR(m, {'Rec' }, {'Rec_i' }, { }, 'MA', [] , [] , {'Rec_intern' }); m = pwAddR(m, {'Rec_i' }, {'Rec' }, { }, 'MA', [] , [] , {'Rec_recycle' }); m = pwAddR(m, {'IL13_Rec' }, {'p_IL13_Rec' }, {'pJAK2' }, 'E' , [] , [] , {'Rec_phosphorylation' }); m = pwAddR(m, {'JAK2' }, {'pJAK2' }, {'IL13_Rec' }, 'E' , [] , [] , {'JAK2_phosphorylation' }); m = pwAddR(m, {'JAK2' }, {'pJAK2' }, {'p_IL13_Rec' }, 'E' , [] , [] , {'JAK2_phosphorylation' }); m = pwAddR(m, {'p_IL13_Rec' }, {'p_IL13_Rec_i'}, { }, 'MA', [] , [] , {'pRec_intern' }); m = pwAddR(m, {'p_IL13_Rec_i'}, { }, { }, 'MA', [] , [] , {'pRec_degradation' }); m = pwAddR(m, {'pJAK2' }, {'JAK2' }, {'SHP1' }, 'E' , [] , [] , {'pJAK2_dephosphorylation' }); m = pwAddR(m, {'STAT5' }, {'pSTAT5' }, {'pJAK2' }, 'E' , [] , [] , {'STAT5_phosphorylation' }); m = pwAddR(m, {'pSTAT5' }, {'STAT5' }, {'SHP1' }, 'E' , [] , [] , {'pSTAT5_dephosphorylation'}); m = pwAddR(m, { }, {'CD274mRNA' }, {'pSTAT5' }, 'C' , [] , 'm1*k1' , {'CD274mRNA_production' });
%% C: Compartments % m = pwAddC(m, ID, size, outside, spatialDimensions, name, unit, constant)
m = pwAddC(m, 'cell', 1);
%% K: Dynamical parameters % m = pwAddK(m, ID, value, type, minValue, maxValue, unit, name, description)
m = pwAddK(m, 'Kon_IL13Rec' , 0.00174086832237195, 'global', 1e-009, 1000); m = pwAddK(m, 'Rec_phosphorylation' , 9.07540737285078 , 'global', 1e-009, 1000); m = pwAddK(m, 'pRec_intern' , 0.324132341358502 , 'global', 1e-009, 1000); m = pwAddK(m, 'pRec_degradation' , 0.417538218767296 , 'global', 1e-009, 1000); m = pwAddK(m, 'Rec_intern' , 0.259685756311325 , 'global', 1e-009, 1000); m = pwAddK(m, 'Rec_recycle' , 0.00392430355501153, 'global', 1e-009, 1000); m = pwAddK(m, 'JAK2_phosphorylation' , 0.300019047540849 , 'global', 1e-009, 1000); m = pwAddK(m, 'pJAK2_dephosphorylation' , 0.0981610557569751 , 'global', 1e-009, 1000); m = pwAddK(m, 'STAT5_phosphorylation' , 0.00426766529531612, 'global', 1e-009, 1000); m = pwAddK(m, 'pSTAT5_dephosphorylation', 0.0116388587580445 , 'global', 1e-009, 1000); m = pwAddK(m, 'CD274mRNA_production' , 0.0115927572109515 , 'global', 1e-009, 1000);
%% U: Driving input % m = pwAddU(m, ID, uType, uTimes, uValues, compartment, name, description, u2Values, alternativeIDs, designerProps)
m = pwAddU(m, 'IL13stimulation', 'steps', [-100 0] , [0 1] , [], [], [], [], {}, [], 'protein.generic');
%% Default sampling time points m.t = 0:1:120;
%% Y: Observables % m = pwAddY(m, rhs, ID, scalingParameter, errorModel, noiseType, unit, name, description, alternativeIDs, designerProps)
m = pwAddY(m, 'Rec + IL13_Rec + p_IL13_Rec' , 'RecSurf_obs' , 'scale_RecSurf' , '0.1 * y + 0.1 * max(y)'); m = pwAddY(m, 'IL13_Rec + p_IL13_Rec + p_IL13_Rec_i', 'IL13-cell_obs', 'scale_IL13-cell', '0.15 * y + 0.05 * max(y)'); m = pwAddY(m, 'p_IL13_Rec + p_IL13_Rec_i' , 'pIL4Ra_obs' , 'scale_pIL4Ra' , '0.10 * y + 0.15 * max(y)'); m = pwAddY(m, 'pJAK2' , 'pJAK2_obs' , 'scale_pJAK2' , '0.1 * y + 0.1 * max(y)'); m = pwAddY(m, 'CD274mRNA' , 'CD274mRNA_obs', 'scale_CD274mRNA', '0.1 * y + 0.1 * max(y)'); m = pwAddY(m, 'pSTAT5' , 'pSTAT5_obs' , 'scale_pSTAT5' , '0.1 * y + 0.1 * max(y)');
%% S: Scaling parameters % m = pwAddS(m, ID, value, type, minValue, maxValue, unit, name, description)
m = pwAddS(m, 'scale_pJAK2' , 0.469836894150194, 'global', 0.001, 10000); m = pwAddS(m, 'scale_pIL4Ra' , 1.80002942264669, 'global', 0.001, 10000); m = pwAddS(m, 'scale_RecSurf' , 1, 'fix', 0.0001, 10000); m = pwAddS(m, 'scale_IL13-cell', 174.726805005048, 'global', 0.001, 10000); m = pwAddS(m, 'scale_CD274mRNA', 0.110568221201943, 'global', 0.001, 10000); m = pwAddS(m, 'scale_pSTAT5' , 1, 'fix', 0.001, 10000);
%% Designer properties (do not modify) m.designerPropsM = [1 1 1 0 0 0 400 250 600 400 1 1 1 0 0 0 0];

Compartments: cell (size 100) GO:0005623, BTO:0001518

Species
- Rec: initial 1.8; GO:0016516; UniProt P29597 TYK2; UniProt P78552 IL13RA1; UniProt P24394 IL4R; GO:0019973
- Rec_i: initial 118.598; UniProt P29597 TYK2; GO:0016516; UniProt P24394 IL4R; UniProt P78552 IL13RA1; GO:0031623
- IL13_Rec: initial 0; UniProt P29597 TYK2; UniProt P35225 IL13; GO:0016516; UniProt P24394 IL4R; UniProt P78552 IL13RA1
- p_IL13_Rec: initial 0; UniProt P29597 TYK2; UniProt P35225 IL13; GO:0016516; KEGG C00562; UniProt P78552 IL13RA1; UniProt P24394 IL4R
- p_IL13_Rec_i: initial 0; GO:0016516; UniProt P78552 IL13RA1; UniProt P24394 IL4R; UniProt P29597 TYK2; UniProt P35225 IL13; GO:0031623
- JAK2: initial 24; UniProt O60674 JAK2
- pJAK2: initial 0; UniProt O60674 JAK2; KEGG C00562
- SHP1: initial 9.4; UniProt P29350 PTPN6
- STAT5: initial 209; UniProt P51692 STAT5B; UniProt P42229 STAT5A
- pSTAT5: initial 0; UniProt P42229 STAT5A; UniProt P51692 STAT5B; KEGG C00562
- CD274mRNA: initial 0; CHEBI:33699; KEGG C00046; UniProt P20963 CD247
- IL13: fixed; UniProt P35225 IL13; GO:0005144

Reactions
1. reaction_1 (non-covalent binding): Rec => IL13_Rec
   modifier: IL13 (raises the rate)
   rate = Kon_IL13Rec * IL13 * Rec * cell
2. reaction_2 (transport): Rec => Rec_i
   rate = Rec_intern * Rec * cell
3. reaction_3 (transport): Rec_i => Rec
   rate = Rec_recycle * Rec_i * cell
4. reaction_4 (phosphorylation): IL13_Rec => p_IL13_Rec
   modifier: pJAK2 (raises the rate)
   rate = Rec_phosphorylation * IL13_Rec * pJAK2 * cell
5. reaction_5 (phosphorylation): JAK2 => pJAK2
   modifier: IL13_Rec (raises the rate)
   rate = JAK2_phosphorylation * JAK2 * IL13_Rec * cell
6. reaction_6 (phosphorylation): JAK2 => pJAK2
   modifier: p_IL13_Rec (raises the rate)
   rate = JAK2_phosphorylation * JAK2 * p_IL13_Rec * cell
7. reaction_7 (transport): p_IL13_Rec => p_IL13_Rec_i
   rate = pRec_intern * p_IL13_Rec * cell
8. reaction_8 (degradation): p_IL13_Rec_i => (nothing)
   rate = pRec_degradation * p_IL13_Rec_i * cell
9. reaction_9 (dephosphorylation): pJAK2 => JAK2
   modifier: SHP1 (raises the rate)
   rate = pJAK2_dephosphorylation * pJAK2 * SHP1 * cell
10. reaction_10 (phosphorylation): STAT5 => pSTAT5
   modifier: pJAK2 (raises the rate)
   rate = STAT5_phosphorylation * STAT5 * pJAK2 * cell
11. reaction_11 (dephosphorylation): pSTAT5 => STAT5
   modifier: SHP1 (raises the rate)
   rate = pSTAT5_dephosphorylation * pSTAT5 * SHP1 * cell
12. reaction_12 (transcription): (nothing) => CD274mRNA
   modifier: pSTAT5 (raises the rate)
   rate = pSTAT5 * CD274mRNA_production * cell

Rules and equations
- IL13 = 3.776 * IL13stimulation

Parameters
IL13stimulation = 1 ng per ml; Kon_IL13Rec = 0.00174087; Rec_phosphorylation = 9.07541; pRec_intern = 0.324132; pRec_degradation = 0.417538; Rec_intern = 0.259686; Rec_recycle = 0.0039243; JAK2_phosphorylation = 0.300019; pJAK2_dephosphorylation = 0.0981611; STAT5_phosphorylation = 0.00426767; pSTAT5_dephosphorylation = 0.0116389; CD274mRNA_production = 0.0115928